TICAM2: innate immunity interactions
Curated in InnateDB. Organism: Homo sapiens.

- Complex of 5 interactors (physical association). anti tag coimmunoprecipitation, epithelial cell, embryonic kidney cell line, PMID 21829704
- TICAM2 interacts with IL18R1 (physical association). pull down, PMID 22685567
- TICAM2 interacts with IL18RAP (physical association). pull down, PMID 22685567
- TICAM2 interacts with MYD88 (physical association). anti tag coimmunoprecipitation, fibroblast, embryonic kidney cell line, PMID 24265315; pull down, PMID 22685567; coimmunoprecipitation, epithelial cell, embryonic kidney cell line, PMID 22685567
- TICAM2 interacts with TICAM1 (physical association). affinity chromatography technology, PMID 12721283; anti tag coimmunoprecipitation, epithelial cell, embryonic kidney cell line, PMID 24255114; two hybrid, PMID 24255114
- TICAM2 physically associates with TICAM2 (physical association). two hybrid, PMID 24255114
- TLR4 interacts with TICAM2 (physical association). anti tag coimmunoprecipitation, epithelial cell, embryonic kidney cell line, PMID 21903422; mammalian protein protein interaction trap, epithelial cell, embryonic kidney cell line, PMID 22139835; affinity chromatography technology, PMID 21903422; anti tag coimmunoprecipitation, fibroblast, embryonic kidney cell line, PMID 24265315
- TRAF6 interacts with TICAM2 (physical association). coimmunoprecipitation, epithelial cell, embryonic kidney cell line, PMID 24812060